BOD1L1 (biorientation of chromosomes in cell division 1-like)
Signalling relations curated in SPIKE. Organism: Homo sapiens.

- Upstream: ATM regulates (effect not stated) BOD1L1 by phosphorylation [Matsuoka 2007, PMID 17525332] [Bennetzen 2010, PMID 20164059]